Curated chemical-gene interactions, Comparative Toxicogenomics Database
Organism: Mesocricetus auratus

The compound results in decreased activity of protein:
- BCHE (PMID 4631366)

Interactions in context:
- the compound inhibits the reaction [POMC protein modified form results in increased chemical synthesis of Adrenal Cortex Hormones] (PMID 2993719)

Compound: Dichlorvos (MeSH D004006)
